Automatic matches of the figure's words to Homo sapiens gene names (unchecked): FAT4, LATS1, TH, ANKRD1

Caption: Hippo signaling pathway promotes cardiac fibrosis
Paper: Research progress of connexin 43 in cardiovascular diseases. Zhao Xinxin, et al. Front Cardiovasc Med. 2025;12(NA). PMC12411467, F3
Pathway figure: Research progress of connexin 43 in cardiovascular diseases
